Necab1 (MGI:MGI:1916602)
Organism: Mus musculus
Type: Gene Ontology causal activity model

Annotated activities:
- Necab1 acts causally upstream of or within blastocyst hatching [mutant phenotype: PMID 27869233]